4 reactions in ModelSEED biochemistry, ordered through shared intermediates.

1. ATP + L-Valine + Indoleacetate <=> PPi + AMP + H+ + IAA-Val
  RXN-9083.c, rxn25361; EC 6.3.-.-
2. IAA-Val => 6-OH-IAA-Val
  RXN-9079.c, rxn25357
3. ATP + L-Phenylalanine + Indoleacetate <=> PPi + AMP + H+ + IAA-Phe
  RXN-9084.c, rxn25362; EC 6.3.-.-
4. IAA-Phe => 6-OH-IAA-Phe
  RXN-9080.c, rxn25358

These steps belong to the MetaCyc pathway indole-3-acetate inactivation V.
Classes: Indole-3-acetate Inactivation; Inactivation; Activation/Inactivation/Interconversion